Ortholog: adenosine receptor A1
KEGG ortholog K04265
Symbol: ADORA1

## Pathways
- cGMP-PKG signaling pathway (map04022)
- cAMP signaling pathway (map04024)
- Sphingolipid signaling pathway (map04071)
- Neuroactive ligand-receptor interaction (map04080)
- Neuroactive ligand signaling (map04082)
- Regulation of lipolysis in adipocytes (map04923)
- Renin secretion (map04924)
- Morphine addiction (map05032)

## Functional classification
- KEGG Orthology (KO) > Brite Hierarchies > Protein families: signaling and cellular processes > G protein-coupled receptors
- G protein-coupled receptors > Rhodopsin family > Base and nucleoside > Adenosine

## Genes in model organisms
- Homo sapiens (human): ADORA1
- Mus musculus (house mouse): Adora1
- Rattus norvegicus (rat): Adora1
- Danio rerio (zebrafish): 100007535, adora1b, 100330487, 108179103, adora3a.1, adora3a.2

## Cross-references
- GO: 0001609
- TC: 9.A.14.3.4

## References
- Ren H and Stiles GL. Characterization of the human A1 adenosine receptor gene. Evidence for alternative splicing. J Biol Chem 269:3104-10 (1994) PMID:8300646
